Mir669f (MGI:MGI:3783384)
GO-CAM causal activity model. Organism: Mus musculus.

Annotated activities:
- Mir669f acts causally upstream of or within cellular response to amino acid stimulus (occurs in liver) [direct assay: PMID 20548288]
Other statements:
- Mir669f (part of RISC complex) [direct assay: PMID 23185045]